Pathway figure: Proposed mechanism by which B7-H3 promotes the migration and invasion of bladder cancer cells
Paper: B7-H3 Promotes the Migration and Invasion of Human Bladder Cancer Cells via the PI3K/Akt/STAT3 Signaling Pathway. Yuchao Li, et al. J Cancer. 2017;8(5):816-824. PMC5381170, F7

Caption: Proposed mechanism by which B7-H3 promotes the migration and invasion of bladder cancer cells. B7-H3 regulates the migration and invasion of bladder cancer cells via the PI3K/Akt/STAT3 signaling pathway.
